Reactions and enzymes of one metabolic pathway
- 1-hydroxy-2-isopentenylcarotenoid 3,4-desaturase (EC 1.3.99.37): dihydroisopentenyldehydrorhodopin + acceptor = isopentenyldehydrorhodopin + reduced acceptor
   note: natural substrates, generic
   ids: MetaCyc RXN-16703; BRENDA BR51282
- 1-hydroxy-2-isopentenylcarotenoid 3,4-desaturase (EC 1.3.99.37): dihydrobisanhydrobacterioruberin + acceptor = bisanhydrobacterioruberin + reduced acceptor
   note: natural substrates, generic
   ids: MetaCyc RXN-16704; BRENDA BR51283
- lycopene elongase/hydratase (dihydrobisanhydrobacterioruberin-forming) (EC 2.5.1.150): dimethylallyl diphosphate + all-trans-lycopene + H2O = dihydroisopentenyldehydrorhodopin + diphosphate
   note: CPD-18006 = CPD-18007; natural substrates
   ids: MetaCyc RXN-19167; BRENDA BR52589
- lycopene elongase/hydratase (dihydrobisanhydrobacterioruberin-forming) (EC 2.5.1.150): dimethylallyl diphosphate + isopentenyldehydrorhodopin + H2O = dihydrobisanhydrobacterioruberin + diphosphate
   note: CPD-18006 = CPD-18007; natural substrates
   ids: MetaCyc RXN-19166; BRENDA BR52590
-  (EC 2.4.1.M35): UDP-alpha-D-glucose + 2,2'-bis-(4-hydroxy-3-methybut-2-enyl)-beta,beta-carotene = 2,2'-bis-(4-hydroxy-3-methybut-2-enyl)-beta,beta-carotene monoglucoside + UDP + H+
   note: natural substrates
   ids: MetaCyc RXN-19173
-  (EC 5.5.1.M11): bisanhydrobacterioruberin = C.p.473
   note: natural substrates
   ids: MetaCyc RXN-19170
-  (EC 5.5.1.M11): C.p.473 = 2,2'-bis-(4-hydroxy-3-methybut-2-enyl)-beta,beta-carotene
   note: natural substrates
   ids: MetaCyc RXN-19172
Gene names in square brackets are Swiss-Prot proteins with that EC number.

Pathway: 2,2'-bis-(4-hydroxy-3-methybut-2-enyl)-beta,beta-carotene monoglucoside biosynthesis (MetaCyc pathway; reactions matched in BKMS-react)